DUMP biosynthesis in Finegoldia magna (strain ATCC 29328 / DSM 20472 / WAL 2508) (Peptostreptococcus magnus)

Class: Pyrimidine metabolism

Sub-pathway: dUMP from dCTP (dUTP route)
Step 2 of 2: Deoxyuridine 5'-triphosphate nucleotidohydrolase, gene dut (FMG_0760), UniProt B0S1D8, EC 3.6.1.23
  dUTP + H2O = dUMP + diphosphate + H(+) [RHEA:10248]
  Cofactors: Mg(2+)
  Evidence for the pathway: by sequence model
